ATM interaction with metabolic signaling pathways
The ATM protein kinase and cellular redox signaling: beyond the DNA damage response. Scott Ditch, et al. Trends Biochem Sci. ;37(1):15-22. PMC3259275, F2

ATM interaction with metabolic signaling pathways. ATM is required for NF-κB activation following exposure to ionizing radiation (IR) and reactive oxygen species (ROS) via a mechanism that requires the export of ATM from the nucleus to the cytoplasm []. ATM-deficient cells exhibit reduced levels of insulin-like growth factor-I receptor (IGF-IR), a defect that is rescued by expression of ATM cDNA [, ]. However, the mechanisms linking ATM to IGF-IR expression are unknown. ATM is required for full activation of AKT in response to insulin and IR treatment [–, , ], which induces AKT phosphorylation at Ser473 and translocation of glucose transporter 4 (GLUT4) through unknown mechanisms. Inhibition of this pathway induces apoptosis in cancer cells with high AKT activity []. Increased activity of glucose-6-phosphate dehydrogenase (G6PD) is observed in the presence of ATM, which promotes NADPH formation and reduction of glutathione []. In response to IR treatment and elevated ROS levels, ATM phosphorylates p53 at Ser15 []. ROS-induced p53 phosphorylation either induces apoptosis or reduces ROS levels through upregulation of sestrin proteins (which regenerate peroxiredoxins [, ]), glutathione peroxidase 1 (GPX1) and manganese superoxide dismutase (MnSOD) []. Mutation of Ser15 in p53 to Ala15 results in elevated ROS levels, leading to insulin resistance and impaired glucose metabolism []. Signaling pathways initiated by IR, insulin, and ROS are indicated by black, blue, and red arrows, respectively.

Possible Homo sapiens genes, matched automatically to the figure's text: GPX1, ATM, IGF1R, G6PD, IGF1
